BioModels MODEL1009150000: Gille2010_HepatoNet1_Metabolic_Network (part 5 of 11)

Publication: PMID 20823849

This is the genome-scale metabolic network of a hepatocyte described in the article:
HepatoNet1: a comprehensive metabolic reconstruction of the human hepatocyte for the analysis of liver physiology.
Gille C, Bölling C, Hoppe A, Bulik S, Hoffmann S, Hübner K, Karlstädt A, Ganeshan R, König M, Rother K, Weidlich M, Behre J and Holzhütter HG. Mol Syst Biol. 2010 Sep 7;6:411.; PmID: 20823849 , DOI: 10.1038/msb.2010.62
Abstract:
We present HepatoNet1, the first reconstruction of a comprehensive metabolic network of the human hepatocyte that is shown to accomplish a large canon of known metabolic liver functions. The network comprises 777 metabolites in six intracellular and two extracellular compartments and 2539 reactions, including 1466 transport reactions. It is based on the manual evaluation of >1500 original scientific research publications to warrant a high-quality evidence-based model. The final network is the result of an iterative process of data compilation and rigorous computational testing of network functionality by means of constraint-based modeling techniques. Taking the hepatic detoxification of ammonia as an example, we show how the availability of nutrients and oxygen may modulate the interplay of various metabolic pathways to allow an efficient response of the liver to perturbations of the homeostasis of blood compounds.
This model was taken from the supplementary materials of the article. Only the notes and the compartment names were slightly altered.

401. r0401: N-Acetylneuraminate-9P(c) + H2O(c) => Pi(c) + N-Acetylneuraminate(c)
402. r0402: Tetrahydrobiopterin(c) + NADP+(c) <=> NADPH(c) + 6-Lactoyl-5,6,7,8-tetrahydropterin(c)
403. r0403: Tetrahydrobiopterin(c) + Tryptophan(c) + O2(c) <=> 5-Hydroxy-L-tryptophan(c) + Dihydrobiopterin(c) + H2O(c)
404. r0404: Mannose-6P(c) => Mannose-1P(c)
405. r0405: Mannose-6P(c) <=> Fructose-6P(c)
406. r0406: Sedoheptulose-7P(c) + GAP(c) <=> Fructose-6P(c) + Erythrose-4P(c)
407. r0407: Sedoheptulose-1,7PP(c) <=> DHAP(c) + Erythrose-4P(c)
408. r0408: ATP(c) + Sedoheptulose-7P(c) <=> ADP(c) + Sedoheptulose-1,7PP(c)
409. r0409: UTP(c) + Sedoheptulose-7P(c) <=> UDP(c) + Sedoheptulose-1,7PP(c)
410. r0410: dGTP(s) + H2O(s) <=> dGMP(s) + PPi(s)
411. r0411: ATP(c) + dGDP(c) <=> ADP(c) + dGTP(c)
412. r0412: ATP(m) + dGDP(m) <=> ADP(m) + dGTP(m)
413. r0413: dGTP(c) + Pyruvate(c) <=> PEP(c) + dGDP(c)
414. r0414: ATP(m) + Propanoyl-CoA(m) + HCO3-(m) => ADP(m) + Pi(m) + Methylmalonyl-CoA(m)
415. r0415: Inosine(c) + Pi(c) <=> Ribose-1P(c) + Hypoxanthine(c)
416. r0416: Ubiquinone(m) + (S)-Dihydroorotate(c) => Orotate(c) + Ubiquinol(m)
417. r0417: PPi(c) + Orotidine-5P(c) <=> Orotate(c) + PRPP(c)
418. r0418: Uridine(c) + Pi(c) <=> Uracil(c) + Ribose-1P(c)
419. r0419: Cytidine(c) + H2O(c) <=> Uridine(c) + NH3(c)
420. r0420: SAM(c) + Guanidinoacetate(c) <=> SAH(c) + Creatine(c)
421. r0421: CTP(c) + Phosphocholine(c) => PPi(c) + CDP-choline(c)
422. r0422: Isocitrate(c) + NADP+(c) <=> Oxalosuccinate(c) + NADPH(c)
423. r0423: Isocitrate(m) + NADP+(m) <=> Oxalosuccinate(m) + NADPH(m)
424. r0424: Isocitrate(p) + NADP+(p) <=> Oxalosuccinate(p) + NADPH(p)
425. r0425: Isocitrate(m) + NAD+(m) <=> Oxalosuccinate(m) + NADH(m)
426. r0426: Isocitrate(m) <=> cis-Aconitate(m) + H2O(m)
427. r0427: Xylitol(c) + NADP+(c) <=> L-Xylulose(c) + NADPH(c)
428. r0428: ATP(c) + Pyridoxine(c) <=> ADP(c) + Pyridoxine-P(c)
429. r0429: S-Adenosylmethioninamine(c) + Putrescine(c) <=> 5-Methylthioadenosine(c) + Spermidine(c)
430. r0430: Malonyl-CoA(r) + L-Carnitine(r) <=> CoA(r) + Malonyl-Carnitin(r)
431. r0431: Malonyl-CoA(c) + L-Carnitine(c) <=> CoA(c) + Malonyl-Carnitin(c)
432. r0432: Malonyl-CoA(m) + L-Carnitine(m) <=> CoA(m) + Malonyl-Carnitin(m)
433. r0433: Malonyl-CoA(p) + L-Carnitine(p) <=> CoA(p) + Malonyl-Carnitin(p)
434. r0434: Palmitoyl-CoA(r) + L-Carnitine(r) <=> CoA(r) + L-Palmitoylcarnitine(r)
435. r0435: Palmitoyl-CoA(c) + L-Carnitine(c) <=> CoA(c) + L-Palmitoylcarnitine(c)
436. r0436: Palmitoyl-CoA(m) + L-Carnitine(m) <=> CoA(m) + L-Palmitoylcarnitine(m)
437. r0437: Palmitoyl-CoA(p) + L-Carnitine(p) <=> CoA(p) + L-Palmitoylcarnitine(p)
438. r0438: Linoleoyl-CoA(r) + L-Carnitine(r) <=> CoA(r) + linoleic-Carnitine(r)
439. r0439: Linoleoyl-CoA(c) + L-Carnitine(c) <=> CoA(c) + linoleic-Carnitine(c)
440. r0440: Linoleoyl-CoA(p) + L-Carnitine(p) => CoA(p) + linoleic-Carnitine(p)
441. r0441: Arachidonyl-CoA(r) + L-Carnitine(r) <=> CoA(r) + Arachidonyl-Carnitine(r)
442. r0442: Arachidonyl-CoA(c) + L-Carnitine(c) <=> CoA(c) + Arachidonyl-Carnitine(c)
443. r0443: Arachidonyl-CoA(p) + L-Carnitine(p) => CoA(p) + Arachidonyl-Carnitine(p)
444. r0444: palmitoleoyl-CoA(r) + L-Carnitine(r) <=> CoA(r) + palmitoleoyl-Carnitine(r)
445. r0445: palmitoleoyl-CoA(c) + L-Carnitine(c) <=> CoA(c) + palmitoleoyl-Carnitine(c)
446. r0446: palmitoleoyl-CoA(m) + L-Carnitine(m) <=> CoA(m) + palmitoleoyl-Carnitine(m)
447. r0447: Sphingosine(c) + ATP(c) => Sphingosine-1P(c) + ADP(c)
448. r0448: 2-Oxoadipate(m) + CoA(m) + NAD+(m) <=> Glutaryl-CoA(m) + CO2(m) + NADH(m)
449. r0449: 2-Oxoadipate(c) + NH3(c) + NADP+(c) <=> 2-Aminomuconate(c) + NADPH(c) + H2O(c)
450. r0450: AKG(m) + L-2-Aminoadipate(m) <=> 2-Oxoadipate(m) + Glutamate(m)
451. r0451: 2-Oxoadipate(m) + Lipoamide(m) => S-Glutaryldihydrolipoamide(m) + CO2(m)
452. r0452: GTP(c) + L-Fucose-1P(c) <=> PPi(c) + GDP-L-fucose(c)
453. r0453: ATP(c) + Citrulline(c) + Aspartate(c) <=> AMP(c) + PPi(c) + Argininosuccinate(c)
454. r0454: L-Formylkynurenine(c) + H2O(c) <=> Formate(c) + Kynurenine(c)
455. r0455: Kynurenine(c) + O2(c) + NADPH(c) <=> H2O(c) + 3-Hydroxy-L-kynurenine(c) + NADP+(c)
456. r0456: ATP(c) + Deoxyguanosine(c) => ADP(c) + dGMP(c)
457. r0457: ATP(m) + Deoxyguanosine(m) => ADP(m) + dGMP(m)
458. r0458: dGMP(c) + H2O(c) => Pi(c) + Deoxyguanosine(c)
459. r0459: Pi(c) + Deoxyguanosine(c) <=> Guanine(c) + 2-Deoxy-D-ribose-1P(c)
460. r0460: (S)-3-Hydroxybutyryl-CoA(m) + NAD+(m) <=> NADH(m) + Acetoacetyl-CoA(m)
461. r0461: HMG-CoA(c) + CoA(c) <=> Acetyl-CoA(c) + H2O(c) + Acetoacetyl-CoA(c)
462. r0462: HMG-CoA(m) + CoA(m) <=> Acetyl-CoA(m) + H2O(m) + Acetoacetyl-CoA(m)
463. r0463: HMG-CoA(p) + CoA(p) <=> Acetyl-CoA(p) + H2O(p) + Acetoacetyl-CoA(p)
464. r0464: H2O(m) + 4-Aminobutanal(m) + NADP+(m) <=> 4-Aminobutyrate(m) + NADPH(m)
465. r0465: ATP(c) + Histidine(c) + 4-Aminobutyrate(c) => AMP(c) + PPi(c) + Homocarnosine(c)
466. r0466: H2O(c) + Homocarnosine(c) => 4-Aminobutyrate(c) + Histidine(c)
467. r0467: H2O(c) + (S)-Dihydroorotate(c) <=> N-Carbamoyl-L-aspartate(c)
468. r0468: Isopentenyl-PP(p) + Geranyl-PP(p) <=> PPi(p) + Farnesyl-PP(p)
469. r0469: Thioredoxin(c) + NADP+(c) <=> Oxidized_thioredoxin(c) + NADPH(c)
470. r0470: dATP(c) + Oxidized_thioredoxin(c) + H2O(c) <=> Thioredoxin(c) + ATP(c)
471. r0471: dADP(c) + Oxidized_thioredoxin(c) + H2O(c) <=> Thioredoxin(c) + ADP(c)
472. r0472: dGTP(c) + Oxidized_thioredoxin(c) + H2O(c) <=> Thioredoxin(c) + GTP(c)
473. r0473: dGDP(c) + Oxidized_thioredoxin(c) + H2O(c) <=> Thioredoxin(c) + GDP(c)
474. r0474: dCTP(c) + Oxidized_thioredoxin(c) + H2O(c) <=> Thioredoxin(c) + CTP(c)
475. r0475: dUTP(c) + Oxidized_thioredoxin(c) + H2O(c) <=> Thioredoxin(c) + UTP(c)
476. r0476: dCDP(c) + Oxidized_thioredoxin(c) + H2O(c) <=> Thioredoxin(c) + CDP(c)
477. r0477: dUDP(c) + Oxidized_thioredoxin(c) + H2O(c) <=> Thioredoxin(c) + UDP(c)
478. r0478: Glucono-1,5-lactone-6P(r) + H2O(r) <=> 6-Phospho-D-gluconate(r)
479. r0479: Glucono-1,5-lactone-6P(c) + H2O(c) <=> 6-Phospho-D-gluconate(c)
480. r0480: SAM(c) + Ethanolamine-P(c) <=> SAH(c) + N-Methylethanolamine-P(c)
481. r0481: Ethanolamine-P(c) + CTP(c) => PPi(c) + CDP-ethanolamine(c)
482. r0482: 3-Hydroxyisobutyrate(m) + NAD+(m) => 2-Methyl-3-oxopropanoate(m) + NADH(m)
483. r0483: D-3-Amino-isobutanoate(m) + AKG(m) <=> 2-Methyl-3-oxopropanoate(m) + Glutamate(m)
484. r0484: D-3-Amino-isobutanoate(m) + Pyruvate(m) <=> 2-Methyl-3-oxopropanoate(m) + Alanine(m)
485. r0485: Glucosamine-6P(c) + Acetyl-CoA(c) => CoA(c) + N-Acetylglucosamine-6P(c)
486. r0486: N-Acetylglucosamine-6P(c) + H2O(c) <=> Glucosamine-6P(c) + Acetate(c)
487. r0487: Fructose-1,6PP(c) + H2O(c) => Fructose-6P(c) + Pi(c)
488. r0488: (R)-Mevalonate(c) + CoA(c) + 2 NADP+(c) <=> HMG-CoA(c) + 2 NADPH(c)
489. r0489: (R)-Mevalonate(p) + CoA(p) + 2 NADP+(p) <=> HMG-CoA(p) + 2 NADPH(p)
490. r0490: HMG-CoA(m) <=> 3-Methylglutaconyl-CoA(m) + H2O(m)
491. r0491: N-Acetylglucosamine-6P(c) => N-Acetylglucosamine-1P(c)
492. r0492: dAMP(c) + H2O(c) => Deoxyadenosine(c) + Pi(c)
493. r0493: ATP(c) + Deoxyadenosine(c) => ADP(c) + dAMP(c)
494. r0494: dTDP(s) + H2O(s) <=> dTMP(s) + Pi(s)
495. r0495: ATP(c) + dTDP(c) => ADP(c) + dTTP(c)
496. r0496: ATP(c) + dTMP(c) => ADP(c) + dTDP(c)
497. r0497: dTTP(s) + H2O(s) <=> dTDP(s) + Pi(s)
498. r0498: ATP(m) + dUMP(m) => ADP(m) + dUDP(m)
499. r0499: ATP(c) + Deoxyuridine(c) <=> ADP(c) + dUMP(c)
500. r0500: H2O(m) + dUTP(m) => dUMP(m) + PPi(m)
501. r0501: dUMP(c) + 5,10-Methylene-THF(c) <=> Dihydrofolate(c) + dTMP(c)
502. r0502: Xanthine(c) + NAD+(c) + H2O(c) <=> NADH(c) + Urate(c)
503. r0503: Xanthine(p) + NAD+(p) + H2O(p) => NADH(p) + Urate(p)
504. r0504: Xanthine(c) + H2O(c) + O2(c) <=> H2O2(c) + Urate(c)
505. r0505: Xanthine(p) + H2O(p) + O2(p) <=> H2O2(p) + Urate(p)
506. r0506: Pi(c) + Guanosine(c) <=> Guanine(c) + Ribose-1P(c)
507. r0507: Ubiquinol(m) + 2 Ferricytochrome_C(m) + 4 H+(PG)(m) => Ubiquinone(m) + 4 H+(PG)(c) + 2 Ferrocytochrome_C(m)
508. r0508: Ubiquinol(m) + NAD+(m) + 4 H+(PG)(c) <=> Ubiquinone(m) + NADH(m) + 4 H+(PG)(m)
509. r0509: Ubiquinone(m) + Succinate(m) => Ubiquinol(m) + Fumarate(m)
510. r0510: Palmitoyl-CoA(c) + O2(c) + 2 Ferrocytochrome_b5(c) <=> palmitoleoyl-CoA(c) + 2 Ferricytochrome_b5(c) + 2 H2O(c)
511. r0511: Stearoyl-CoA(c) + O2(c) + 2 Ferrocytochrome_b5(c) <=> Oleoyl-CoA(c) + 2 Ferricytochrome_b5(c) + 2 H2O(c)
512. r0512: Dihydrofolate(c) + NAD+(c) <=> Folate(c) + NADH(c)
513. r0513: Dihydrofolate(c) + NADP+(c) <=> Folate(c) + NADPH(c)
514. r0514: Dihydrofolate(m) + NADP+(m) <=> Folate(m) + NADPH(m)
515. r0515: ATP(p) + (R)-Mevalonate(p) <=> ADP(p) + (R)-5-Phosphomevalonate(p)
516. r0516: 5,6-Dihydrouracil(c) + H2O(c) => 3-Ureidopropionate(c)
517. r0517: 2-Amino-3-oxoadipate(m) <=> CO2(m) + 5-Aminolevulinate(m)
518. r0518: Glutamate(c) + 5-Formiminotetrahydrofolate(c) <=> THF(c) + N-Formimino-L-glutamate(c)
519. r0519: H2O(c) + 4-Imidazolone-5-propanoate(c) <=> N-Formimino-L-glutamate(c)
520. r0520: Nicotinate_D-ribonucleoside(c) + Pi(c) => Nicotinate(c) + Ribose-1P(c)
521. r0521: Xanthosine(c) + Pi(c) <=> Xanthine(c) + Ribose-1P(c)
522. r0522: 5-Formyl-THF(m) <=> 5,10-Methenyl-THF(m) + H2O(m)
523. r0523: ATP(m) + 5-Formyl-THF(m) => ADP(m) + Pi(m) + 5,10-Methenyl-THF(m)
524. r0524: 5-Formiminotetrahydrofolate(c) <=> 5,10-Methenyl-THF(c) + NH3(c)
525. r0525: NAD+(m) + H2O(m) + Saccharopine(m) <=> Glutamate(m) + 2-Aminoadipate_6-semialdehyde(m) + NADH(m)
526. r0526: H2O(m) + Saccharopine(m) + NADP+(m) <=> Glutamate(m) + 2-Aminoadipate_6-semialdehyde(m) + NADPH(m)
527. r0527: H2O(c) + Nicotinamide_D-ribonucleotide(c) <=> Nicotinate_ribonucleotide(c) + NH3(c)
528. r0528: ATP(c) + dCDP(c) <=> ADP(c) + dCTP(c)
529. r0529: ATP(c) + dUDP(c) <=> ADP(c) + dUTP(c)
530. r0530: ATP(m) + dUDP(m) => ADP(m) + dUTP(m)
531. r0531: Cytidine(c) + dUTP(c) <=> dUDP(c) + CMP(c)
532. r0532: Bilirubin(r) + 2 UDP-glucuronate(r) => 2 UDP(r) + Bilirubin-bisglucuronoside(r)
533. r0533: Acetyl-CoA(r) + L-Carnitine(r) <=> CoA(r) + O-Acetylcarnitine(r)
534. r0534: Acetyl-CoA(c) + L-Carnitine(c) <=> CoA(c) + O-Acetylcarnitine(c)
535. r0535: Acetyl-CoA(m) + L-Carnitine(m) <=> CoA(m) + O-Acetylcarnitine(m)
536. r0536: Acetyl-CoA(p) + L-Carnitine(p) <=> CoA(p) + O-Acetylcarnitine(p)
537. r0537: Sphinganine-1P(c) <=> Ethanolamine-P(c) + Hexadecanal(c)
538. r0538: 3-Sulfinoalanine(c) <=> CO2(c) + Hypotaurine(c)
539. r0539: Cysteamine(c) + O2(c) <=> Hypotaurine(c)
540. r0540: Pi(c) + Deoxyuridine(c) <=> Uracil(c) + 2-Deoxy-D-ribose-1P(c)
541. r0541: Glutaryl-CoA(m) + Ubiquinone(m) <=> Crotonyl-CoA(m) + CO2(m) + Ubiquinol(m)
542. r0542: ATP(c) + Pyridoxamine(c) => ADP(c) + Pyridoxamine-P(c)
543. r0543: Homogentisate(c) + O2(c) <=> 4-Maleylacetoacetate(c)
544. r0544: 4-Hydroxyphenylpyruvate(c) + O2(c) <=> Homogentisate(c) + CO2(c)
545. r0545: NAD+(c) + H2O(c) + Phenylacetaldehyde(c) <=> NADH(c) + Phenylacetate(c)
546. r0546: NAD+(m) + H2O(m) + Phenylacetaldehyde(m) <=> NADH(m) + Phenylacetate(m)
547. r0547: H2O(c) + Phenylacetaldehyde(c) + NADP+(c) <=> NADPH(c) + Phenylacetate(c)
548. r0548: H2O(m) + Phenylacetaldehyde(m) + NADP+(m) <=> NADPH(m) + Phenylacetate(m)
549. r0549: NAD+(m) + H2O(m) + 4-Aminobutanal(m) <=> 4-Aminobutyrate(m) + NADH(m)
550. r0550: Deoxyadenosine(c) + H2O(c) <=> Deoxyinosine(c) + NH3(c)
551. r0551: Deoxyadenosine(c) + Pi(c) <=> 2-Deoxy-D-ribose-1P(c) + Adenine(c)
552. r0552: NAD+(c) + H2O(c) + Betaine_aldehyde(c) <=> Betaine(c) + NADH(c)
553. r0553: H2O(c) + Betaine_aldehyde(c) + NADP+(c) <=> Betaine(c) + NADPH(c)
554. r0554: Fructose-1P(c) <=> DHAP(c) + Glyceraldehyde(c)
555. r0555: Acetyl-CoA(m) + Dihydrolipoamide(m) <=> CoA(m) + S-Acetyldihydrolipoamide(m)
556. r0556: Dihydrolipoamide(m) + Succinyl-CoA(m) <=> CoA(m) + S-Succinyldihydrolipoamide(m)
557. r0557: Glutaryl-CoA(m) + Dihydrolipoamide(m) <=> CoA(m) + S-Glutaryldihydrolipoamide(m)
558. r0558: Gentisate_aldehyde(c) + NAD+(c) + H2O(c) <=> 2,5-Dihydroxybenzoate(c) + NADH(c)
559. r0559: 2,5-Dihydroxybenzoate(c) + H2O2(c) <=> Gentisate_aldehyde(c) + O2(c) + H2O(c)
560. r0560: Isobutyryl-CoA(m) + Ubiquinone(m) => Methacrylyl-CoA(m) + Ubiquinol(m)
561. r0561: Isobutyryl-CoA(m) + Dihydrolipoamide(m) <=> CoA(m) + S-(2-Methylpropanoyl)-dihydrolipoamide(m)
562. r0562: 3-Hydroxyanthranilate(c) + O2(c) <=> 2-Amino-3-carboxymuconate_semialdehyde(c)
563. r0563: H2O(c) + 3-Hydroxy-L-kynurenine(c) <=> 3-Hydroxyanthranilate(c) + Alanine(c)
564. r0564: 5-Hydroxy-L-tryptophan(c) <=> Serotonin(c) + CO2(c)
565. r0565: ATP(c) + N-Acetyl-D-mannosamine(c) => ADP(c) + N-Acetylmannosamine-6P(c)
566. r0566: Xanthosine-5P(c) + H2O(c) => Xanthosine(c) + Pi(c)
567. r0567: Fructose-2,6PP(c) + H2O(c) => Fructose-6P(c) + Pi(c)
568. r0568: gamma-Glutamyl-cysteine(c) => Cysteine(c) + 5-Oxoproline(c)
569. r0569: Pi(c) + Deoxyinosine(c) <=> Hypoxanthine(c) + 2-Deoxy-D-ribose-1P(c)
570. r0570: 2-Deoxy-D-ribose-1P(c) <=> 2-Deoxy-D-ribose-5P(c)
571. r0571: Methylmalonyl-CoA(m) + H2O(m) <=> Methylmalonate(m) + CoA(m)
572. r0572: (R)-Methylmalonyl-CoA(m) <=> Methylmalonyl-CoA(m)
573. r0573: ATP(r) + Cholate(r) + CoA(r) <=> AMP(r) + PPi(r) + Choloyl-CoA(r)
574. r0574: S-Adenosylmethioninamine(c) + Spermidine(c) <=> 5-Methylthioadenosine(c) + Spermine(c)
575. r0575: Presqualene-PP(r) + NADPH(r) <=> PPi(r) + Squalene(r) + NADP+(r)
576. r0576: Squalene(r) + NADPH(r) + O2(r) <=> H2O(r) + Squalene_2,3-oxide(r) + NADP+(r)
577. r0577: 4-Imidazolone-5-propanoate(c) <=> Urocanate(c) + H2O(c)
578. r0578: ATP(c) + Pantetheine(c) <=> ADP(c) + Phosphopantetheine(c)
579. r0579: ATP(m) + Pantetheine(m) <=> ADP(m) + Phosphopantetheine(m)
580. r0580: N-Pantothenoylcysteine(c) <=> CO2(c) + Pantetheine(c)
581. r0581: H2O(c) + Pantetheine(c) <=> Pantothenate(c) + Cysteamine(c)
582. r0582: ATP(c) + Sphinganine(c) => ADP(c) + Sphinganine-1P(c)
583. r0583: Sphinganine(c) + NADP+(c) <=> 3-Dehydrosphinganine(c) + NADPH(c)
584. r0584: H2O(c) + Deamido-NAD(c) <=> AMP(c) + Nicotinate_ribonucleotide(c)
585. r0585: ATP(c) + Nicotinate_ribonucleotide(c) => PPi(c) + Deamido-NAD(c)
586. r0586: ATP(c) + Pantothenate(c) => ADP(c) + D-4-Phosphopantothenate(c)
587. r0587: 4-Nitrophenyl-P(s) + H2O(s) <=> PNP(s) + Pi(s)
588. r0588: (S)-3-Hydroxybutyryl-CoA(m) <=> Crotonyl-CoA(m) + H2O(m)
589. r0589: ATP(c) + Phosphopantetheine(c) => PPi(c) + Dephospho-CoA(c)
590. r0590: ATP(m) + Phosphopantetheine(m) => PPi(m) + Dephospho-CoA(m)
591. r0591: H2O(c) + Dephospho-CoA(c) <=> Phosphopantetheine(c) + AMP(c)
592. r0592: 3-Hydroxypropionyl-CoA(m) <=> H2O(m) + Acrylyl-CoA(m)
593. r0593: Dihydrothymine(c) + H2O(c) => 3-Ureidoisobutyrate(c)
594. r0594: 2-Aminoadipate_6-semialdehyde(c) + NAD+(c) + H2O(c) <=> NADH(c) + L-2-Aminoadipate(c)
595. r0595: Mercaptopyruvate(c) + Sulfite(c) => Pyruvate(c) + H2S2O3(c)
596. r0596: Hydracrylate(m) + CoA(m) <=> 3-Hydroxypropionyl-CoA(m) + H2O(m)
597. r0597: ATP(c) + 6-Deoxy-L-galactose(c) <=> ADP(c) + L-Fucose-1P(c)
598. r0598: 6-Deoxy-L-galactose(c) => L-Fuculose(c)
599. r0599: Hydroxymethylbilane(c) => UroporphyrinogenIII(c) + H2O(c)
600. r0600: 3-Methyl-2-oxobutyrate(m) + CoA(m) + NAD+(m) <=> Isobutyryl-CoA(m) + CO2(m) + NADH(m)
601. r0601: 4-Methyl-2-oxopentanoate(m) + CoA(m) + NAD+(m) <=> Isovaleryl-CoA(m) + CO2(m) + NADH(m)
602. r0602: 2-Oxo-3-methylvalerate(m) + CoA(m) + NAD+(m) <=> 2-Methylbutyryl-CoA(m) + CO2(m) + NADH(m)
603. r0603: 2-Methylbutyryl-CoA(m) + Ubiquinone(m) <=> Tiglyl-CoA(m) + Ubiquinol(m)
604. r0604: 2-Methylbutyryl-CoA(m) + Dihydrolipoamide(m) <=> S-(2-Methylbutanoyl)-dihydrolipoamide(m) + CoA(m)
605. r0605: 4-Maleylacetoacetate(c) <=> Fumarylacetoacetate(c)
606. r0606: UroporphyrinogenIII(c) => CoproporphyrinogenIII(c) + 4 CO2(c)
607. r0607: Squalene_2,3-oxide(r) <=> Lanosterol(r)
608. r0608: CoproporphyrinogenIII(c) + O2(c) => Protoporphyrinogen_IX(c) + 2 CO2(c) + 2 H2O(c)
609. r0609: 2 Protoporphyrinogen_IX(m) + 3 O2(m) => 2 Protoporphyrin(m) + 6 H2O(m)
610. r0610: D-Tagatose-6P(c) + CTP(c) <=> CDP(c) + Tagatose-1,6PP(c)
611. r0611: D-Tagatose-6P(c) + ITP(c) <=> IDP(c) + Tagatose-1,6PP(c)
612. r0612: ATP(p) + (R)-5-Phosphomevalonate(p) <=> ADP(p) + (R)-5-Diphosphomevalonate(p)
613. r0613: (R)-4-Phosphopantothenoyl-cysteine(c) <=> CO2(c) + Phosphopantetheine(c)
614. r0614: (R)-4-Phosphopantothenoyl-cysteine(m) <=> CO2(m) + Phosphopantetheine(m)
615. r0615: NAD+(c) + trans-4-Hydroxy-L-proline(c) <=> L-1-Pyrroline-3-hydroxy-5-carboxylate(c) + NADH(c)
616. r0616: NAD+(m) + trans-4-Hydroxy-L-proline(m) <=> L-1-Pyrroline-3-hydroxy-5-carboxylate(m) + NADH(m)
617. r0617: trans-4-Hydroxy-L-proline(c) + NADP+(c) <=> L-1-Pyrroline-3-hydroxy-5-carboxylate(c) + NADPH(c)
618. r0618: trans-4-Hydroxy-L-proline(m) + NADP+(m) <=> L-1-Pyrroline-3-hydroxy-5-carboxylate(m) + NADPH(m)
619. r0619: L-Glutamate_5-semialdehyde(m) + Pi(m) + NADP+(m) <=> NADPH(m) + Glutamyl-5P(m)
620. r0620: 3-Carboxy-1-hydroxypropyl-ThPP(m) + Lipoamide(m) <=> S-Succinyldihydrolipoamide(m) + Thiamin-PP(m)
621. r0621: Glucose-1P(c) <=> Glucose-6P(c)
622. r0622: Nicotinate_ribonucleotide(c) + H2O(c) => Nicotinate_D-ribonucleoside(c) + Pi(c)
623. r0623: Nicotinate_ribonucleotide(c) + PPi(c) + CO2(c) <=> Quinolinate(c) + PRPP(c)
624. r0624: 2-Methyl-3-oxopropanoate(m) + CoA(m) + NAD+(m) <=> (R)-Methylmalonyl-CoA(m) + NADH(m)
625. r0625: NAD+(c) + H2O(c) + 3alpha,7alpha,12alpha-Trihydroxy-5beta-cholestan-26-al(c) => 3alpha,7alpha,12alpha-Trihydroxy-5beta-cholestanate(c) + NADH(c)
626. r0626: 5beta-Cholestane-3alpha,7alpha,12alpha,26-tetrol(c) + NAD+(c) => NADH(c) + 3alpha,7alpha,12alpha-Trihydroxy-5beta-cholestan-26-al(c)
627. r0627: Galactosylglycerol(s) + H2O(s) <=> Galactose(s) + Glycerol(s)
628. r0628: Propanoyl-CoA(p) + Choloyl-CoA(p) <=> CoA(p) + 3alpha,7alpha,12alpha-Trihydroxy-5beta-24-oxocholestanoyl-CoA(p)
629. r0629: Choloyl-CoA(c) + Glycine(c) <=> CoA(c) + Glycocholate(c)
630. r0630: Choloyl-CoA(c) + Taurine(c) <=> CoA(c) + Taurocholate(c)
631. r0631: Choloyl-CoA(p) + Taurine(p) => CoA(p) + Taurocholate(p)
632. r0632: Desmosterol(r) + NADP+(r) <=> 7-Dehydrodesmosterol(r) + NADPH(r)
633. r0633: Octanoyl-CoA(m) + NADP+(m) <=> (2E)-Octenoyl-CoA(m) + NADPH(m)
634. r0634: Acetyl-CoA(m) + Octanoyl-CoA(m) <=> CoA(m) + 3-Oxodecanoyl-CoA(m)
635. r0635: Acetyl-CoA(p) + Octanoyl-CoA(p) <=> CoA(p) + 3-Oxodecanoyl-CoA(p)
636. r0636: L-Carnitine(m) + Octanoyl-CoA(m) <=> L-Octanoylcarnitine(m) + CoA(m)
637. r0637: L-Carnitine(p) + Octanoyl-CoA(p) => L-Octanoylcarnitine(p) + CoA(p)
638. r0638: Lauroyl-CoA(m) + NADP+(m) <=> (2E)-Dodecenoyl-CoA(m) + NADPH(m)
639. r0639: Lauroyl-CoA(m) + Acetyl-CoA(m) <=> CoA(m) + 3-Oxotetradecanoyl-CoA(m)
640. r0640: Lauroyl-CoA(p) + Acetyl-CoA(p) <=> CoA(p) + 3-Oxotetradecanoyl-CoA(p)
641. r0641: Leukotriene_C4(c) + H2O(c) <=> LTD4(c) + Glutamate(c)
642. r0642: 2-Methyl-3-oxopropanoate(c) + NAD+(c) + H2O(c) <=> Methylmalonate(c) + NADH(c)
643. r0643: 2-Methyl-3-oxopropanoate(m) + NAD+(m) + H2O(m) <=> Methylmalonate(m) + NADH(m)
644. r0644: Methylmalonate(c) + H2O2(c) <=> 2-Methyl-3-oxopropanoate(c) + O2(c) + H2O(c)
645. r0645: 2-Aminomuconate_semialdehyde(c) + NAD+(c) + H2O(c) <=> 2-Aminomuconate(c) + NADH(c)
646. r0646: L-Formylkynurenine(c) + H2O(c) <=> Formylanthranilate(c) + Alanine(c)
647. r0647: Xanthurenate(c) + H2O(c) <=> 4-(2-Amino-3-hydroxyphenyl)-2,4-dioxobutanoate(c)
648. r0648: L-3-Cyanoalanine(s) + Glutamate(s) <=> gamma-Glutamyl-beta-cyanoalanine(s) + H2O(s)
649. r0649: L-3-Cyanoalanine(s) + Glutamate(s) <=> gamma-Glutamyl-3-aminopropiononitrile(s) + H2O(s) + CO2(s)
650. r0650: ATP(r) + CoA(r) + Chenodiol(r) <=> AMP(r) + PPi(r) + Chenodeoxycholoyl-CoA(r)
651. r0651: ATP(c) + CoA(c) + Chenodiol(c) <=> AMP(c) + PPi(c) + Chenodeoxycholoyl-CoA(c)
652. r0652: Myristoyl-CoA(m) + NADP+(m) <=> (2E)-Tetradecenoyl-CoA(m) + NADPH(m)
653. r0653: Myristoyl-CoA(m) + Acetyl-CoA(m) <=> CoA(m) + 3-Oxopalmitoyl-CoA(m)
654. r0654: Myristoyl-CoA(p) + Acetyl-CoA(p) <=> CoA(p) + 3-Oxopalmitoyl-CoA(p)
655. r0655: Isovaleryl-CoA(m) + Ubiquinone(m) <=> 3-Methylcrotonyl-CoA(m) + Ubiquinol(m)
656. r0656: Isovaleryl-CoA(m) + Dihydrolipoamide(m) <=> S-(3-Methylbutanoyl)-dihydrolipoamide(m) + CoA(m)
657. r0657: (3Z)-Dodecenoyl-CoA(m) <=> (2E)-Dodecenoyl-CoA(m)
658. r0658: ATP(m) + 3-Methylcrotonyl-CoA(m) + HCO3-(m) <=> ADP(m) + Pi(m) + 3-Methylglutaconyl-CoA(m)
659. r0659: ATP(c) + 5-Phosphoribosylamine(c) + Glycine(c) <=> ADP(c) + Pi(c) + GAR(c)
660. r0660: (S)-3-Hydroxydodecanoyl-CoA(m) <=> (2E)-Dodecenoyl-CoA(m) + H2O(m)
661. r0661: (S)-3-Hydroxydodecanoyl-CoA(p) <=> (2E)-Dodecenoyl-CoA(p) + H2O(p)
662. r0662: AKG(c) + 3-Hydroxy-L-kynurenine(c) <=> 4-(2-Amino-3-hydroxyphenyl)-2,4-dioxobutanoate(c) + Glutamate(c)
663. r0663: 3-Phosphoserine(c) + AKG(c) <=> 3-Phosphonooxypyruvate(c) + Glutamate(c)
664. r0664: NAD+(m) + (S)-3-Hydroxy-2-methylbutyryl-CoA(m) <=> 2-Methylacetoacetyl-CoA(m) + NADH(m)
665. r0665: (S)-3-Hydroxy-2-methylbutyryl-CoA(m) <=> H2O(m) + Tiglyl-CoA(m)
666. r0666: ATP(c) + 5-Phosphoribosylformylglycinamidine(c) <=> ADP(c) + Pi(c) + AIR(c)
667. r0667: 5-Phosphoribosyl-4-carboxy-5-aminoimidazole(c) <=> AIR(c) + CO2(c)
668. r0668: NeuNGc(c) + CTP(c) <=> PPi(c) + CMP-NeuNGc(c)
669. r0669: Methacrylyl-CoA(m) + H2O(m) => 3-Hydroxyisobutyryl-CoA(m)
670. r0670: 2-Oxo-3-methylvalerate(m) + Lipoamide(m) => S-(2-Methylbutanoyl)-dihydrolipoamide(m) + CO2(m)
671. r0671: D-4-Phosphopantothenate(c) + Cysteine(c) + CTP(c) => CMP(c) + PPi(c) + (R)-4-Phosphopantothenoyl-cysteine(c)
672. r0672: 7alpha-Hydroxycholesterol(r) + NADP+(r) <=> 7alpha-Hydroxycholest-4-en-3-one(r) + NADPH(r)
673. r0673: 6-Lactoyl-5,6,7,8-tetrahydropterin(c) + NADP+(c) <=> NADPH(c) + 6-Pyruvoyltetrahydropterin(c)
674. r0674: 6-[(1S,2R)-1,2-Dihydroxy-3-triphosphooxypropyl]-7,8-dihydropterin(c) => Triphosphate(c) + 6-Pyruvoyltetrahydropterin(c)
675. r0675: Quinolinate(c) + H2O(c) <=> 2-Amino-3-carboxymuconate_semialdehyde(c)
676. r0676: 2-Amino-3-carboxymuconate_semialdehyde(c) <=> 2-Aminomuconate_semialdehyde(c) + CO2(c)
677. r0677: 10-Formyl-THF(c) + GAR(c) <=> THF(c) + N-Formyl-GAR(c)
678. r0678: Acetyl-ACP(c) + Malonyl-ACP(c) <=> CO2(c) + ACP(c) + Acetoacetyl-ACP(c)
679. r0679: ATP(c) + N-Pantothenoylcysteine(c) <=> ADP(c) + (R)-4-Phosphopantothenoyl-cysteine(c)
680. r0680: ATP(m) + N-Pantothenoylcysteine(m) <=> ADP(m) + (R)-4-Phosphopantothenoyl-cysteine(m)
681. r0681: (R)-3-Hydroxybutanoyl-ACP(c) <=> But-2-enoyl-ACP(c) + H2O(c)
682. r0682: Butyryl-ACP(c) + NADP+(c) <=> But-2-enoyl-ACP(c) + NADPH(c)
683. r0683: Propanoyl-CoA(m) + Ubiquinone(m) => Ubiquinol(m) + Acrylyl-CoA(m)
684. r0684: N-Acetylneuraminate-9P(c) + Pi(c) <=> PEP(c) + H2O(c) + N-Acetylmannosamine-6P(c)
685. r0685: L-1-Pyrroline-3-hydroxy-5-carboxylate(m) + NAD+(m) + 2 H2O(m) <=> NADH(m) + L-erythro-4-Hydroxyglutamate(m)
686. r0686: L-1-Pyrroline-3-hydroxy-5-carboxylate(m) + 2 H2O(m) + NADP+(m) <=> NADPH(m) + L-erythro-4-Hydroxyglutamate(m)
687. r0687: ATP(c) + N-Formyl-GAR(c) + Glutamine(c) + H2O(c) <=> ADP(c) + Pi(c) + Glutamate(c) + 5-Phosphoribosylformylglycinamidine(c)
688. r0688: 3alpha,7alpha-Dihydroxy-5beta-cholestan-26-al(c) + NAD+(c) + H2O(c) <=> NADH(c) + 3alpha,7alpha-Dihydroxy-5beta-cholestanate(c)
689. r0689: ATP(r) + CoA(r) + 3alpha,7alpha-Dihydroxy-5beta-cholestanate(r) => AMP(r) + PPi(r) + 3alpha,7alpha-Dihydroxy-5beta-cholestanoyl-CoA(r)
690. r0690: ATP(p) + CoA(p) + 3alpha,7alpha-Dihydroxy-5beta-cholestanate(p) <=> AMP(p) + PPi(p) + 3alpha,7alpha-Dihydroxy-5beta-cholestanoyl-CoA(p)
691. r0691: (R)-3-Hydroxybutanoyl-ACP(c) + NADP+(c) <=> NADPH(c) + Acetoacetyl-ACP(c)
692. r0692: (R)-3-Hydroxydecanoyl-ACP(c) + NADP+(c) <=> 3-Oxodecanoyl-ACP(c) + NADPH(c)
693. r0693: (R)-3-Hydroxydecanoyl-ACP(c) <=> (2E)-Decenoyl-ACP(c) + H2O(c)
694. r0694: (R)-3-Hydroxyoctanoyl-ACP(c) + NADP+(c) <=> 3-Oxooctanoyl-ACP(c) + NADPH(c)
695. r0695: (R)-3-Hydroxyoctanoyl-ACP(c) <=> (2E)-Octenoyl-ACP(c) + H2O(c)
696. r0696: (R)-3-Hydroxypalmitoyl-ACP(c) + NADP+(c) <=> 3-Oxohexadecanoyl-ACP(c) + NADPH(c)
697. r0697: (R)-3-Hydroxypalmitoyl-ACP(c) <=> (2E)-Hexadecenoyl-ACP(c) + H2O(c)
698. r0698: Propanoyl-CoA(p) + Chenodeoxycholoyl-CoA(p) <=> CoA(p) + 3alpha,7alpha-Dihydroxy-5beta-cholestanoyl-CoA(p) + H2O(p)
699. r0699: SAICAR(c) <=> Fumarate(c) + AICAR(c)
700. r0700: 10-Formyl-THF(c) + AICAR(c) <=> THF(c) + FAICAR(c)
701. r0701: HMA(c) + NADP+(c) <=> 3-Oxotetradecanoyl-ACP(c) + NADPH(c)
702. r0702: HMA(c) <=> H2O(c) + (2E)-Tetradecenoyl-ACP(c)
703. r0703: ATP(r) + 3alpha,7alpha,12alpha-Trihydroxy-5beta-cholestanate(r) + CoA(r) => AMP(r) + PPi(r) + 3alpha,7alpha,12alpha-Trihydroxy-5beta-cholestanoyl-CoA(r)
704. r0704: ATP(p) + 3alpha,7alpha,12alpha-Trihydroxy-5beta-cholestanate(p) + CoA(p) <=> AMP(p) + PPi(p) + 3alpha,7alpha,12alpha-Trihydroxy-5beta-cholestanoyl-CoA(p)
705. r0705: ATP(c) + 5-Phosphoribosyl-4-carboxy-5-aminoimidazole(c) + Aspartate(c) <=> ADP(c) + Pi(c) + SAICAR(c)
706. r0706: O2(p) + 3alpha,7alpha,12alpha-Trihydroxy-5beta-cholestanoyl-CoA(p) => 3alpha,7alpha,12alpha-Trihydroxy-5beta-cholest-24-enoyl-CoA(p) + H2O2(p)
707. r0707: 6-[(1S,2R)-1,2-Dihydroxy-3-triphosphooxypropyl]-7,8-dihydropterin(s) + 3 H2O(s) <=> Dihydroneopterin(s) + 3 Pi(s)
708. r0708: 6-[(1S,2R)-1,2-Dihydroxy-3-triphosphooxypropyl]-7,8-dihydropterin(c) + H2O(c) <=> 2,5-Diamino-6-(5-triphosphoryl-3,4-trihydroxy-2-oxopentyl)-_amino-4-oxopyrimidine(c)
709. r0709: 6-[(1S,2R)-1,2-Dihydroxy-3-triphosphooxypropyl]-7,8-dihydropterin(n) + H2O(n) <=> 2,5-Diamino-6-(5-triphosphoryl-3,4-trihydroxy-2-oxopentyl)-_amino-4-oxopyrimidine(n)
710. r0710: 3-Ureidoisobutyrate(c) + H2O(c) => D-3-Amino-isobutanoate(c) + CO2(c) + NH3(c)
711. r0711: 7-Dehydrodesmosterol(r) + 2 H2O(r) + NADP+(r) <=> 5alpha-Cholesta-7,24-dien-3beta-ol(r) + NADPH(r) + O2(r)
712. r0712: Dodecanoyl-ACP(c) + NADP+(c) <=> (2E)-Dodecenoyl-ACP(c) + NADPH(c)
713. r0713: Dodecanoyl-ACP(c) + Malonyl-ACP(c) <=> 3-Oxotetradecanoyl-ACP(c) + CO2(c) + ACP(c)
714. r0714: NAD+(m) + (S)-3-Hydroxyhexadecanoyl-CoA(m) => 3-Oxopalmitoyl-CoA(m) + NADH(m)
715. r0715: NAD+(p) + (S)-3-Hydroxyhexadecanoyl-CoA(p) => 3-Oxopalmitoyl-CoA(p) + NADH(p)
716. r0716: (S)-3-Hydroxyhexadecanoyl-CoA(m) <=> (2E)-Hexadecenoyl-CoA(m) + H2O(m)
717. r0717: (S)-3-Hydroxyhexadecanoyl-CoA(p) <=> (2E)-Hexadecenoyl-CoA(p) + H2O(p)
718. r0718: (S)-3-Hydroxytetradecanoyl-CoA(m) + NAD+(m) => 3-Oxotetradecanoyl-CoA(m) + NADH(m)
719. r0719: (S)-3-Hydroxytetradecanoyl-CoA(p) + NAD+(p) => 3-Oxotetradecanoyl-CoA(p) + NADH(p)
720. r0720: (S)-3-Hydroxytetradecanoyl-CoA(m) <=> (2E)-Tetradecenoyl-CoA(m) + H2O(m)
721. r0721: (S)-3-Hydroxytetradecanoyl-CoA(p) <=> (2E)-Tetradecenoyl-CoA(p) + H2O(p)
722. r0722: (S)-3-Hydroxydodecanoyl-CoA(m) + NAD+(m) <=> 3-Oxododecanoyl-CoA(m) + NADH(m)
723. r0723: (S)-3-Hydroxydodecanoyl-CoA(p) + NAD+(p) => 3-Oxododecanoyl-CoA(p) + NADH(p)
724. r0724: Decanoyl-CoA(m) + Acetyl-CoA(m) <=> CoA(m) + 3-Oxododecanoyl-CoA(m)
725. r0725: Decanoyl-CoA(p) + Acetyl-CoA(p) <=> CoA(p) + 3-Oxododecanoyl-CoA(p)
726. r0726: (S)-Hydroxydecanoyl-CoA(m) + NAD+(m) <=> 3-Oxodecanoyl-CoA(m) + NADH(m)
727. r0727: (S)-Hydroxydecanoyl-CoA(p) + NAD+(p) => 3-Oxodecanoyl-CoA(p) + NADH(p)
728. r0728: (S)-Hydroxydecanoyl-CoA(m) <=> (2E)-Decenoyl-CoA(m) + H2O(m)
729. r0729: (S)-Hydroxydecanoyl-CoA(p) <=> (2E)-Decenoyl-CoA(p) + H2O(p)
730. r0730: (S)-Hydroxyoctanoyl-CoA(m) + NAD+(m) => 3-Oxooctanoyl-CoA(m) + NADH(m)
731. r0731: (S)-Hydroxyoctanoyl-CoA(m) <=> (2E)-Octenoyl-CoA(m) + H2O(m)
732. r0732: Hexanoyl-CoA(m) + Acetyl-CoA(m) <=> CoA(m) + 3-Oxooctanoyl-CoA(m)
733. r0733: (S)-Hydroxyhexanoyl-CoA(m) + NAD+(m) => 3-Oxohexanoyl-CoA(m) + NADH(m)
734. r0734: (S)-Hydroxyhexanoyl-CoA(m) <=> (2E)-Hexenoyl-CoA(m) + H2O(m)
735. r0735: Decanoyl-CoA(m) + NADP+(m) <=> (2E)-Decenoyl-CoA(m) + NADPH(m)